Relations between molecules in a Homo sapiens pathway from NCI Pathway Interaction Database (part 3 of 3).
These relations were computed from reaction records, so a cited paper may support only one of the underlying steps.

- PIK3R1 changes the state of ABI1 [PMID 1372019, 1374684, 1381348, 1652056, 2466336, 2833705 and 169 more]; ABI2, WASF1 [PMID 1372019, 1374684, 1381348, 1652056, 2466336, 2833705 and 157 more]; ADAP1 [PMID 1652056, 7982920, 8052307, 8744948, 9029085, 9307042 and 26 more]; AKT1 [PMID 1372019, 1374684, 1381348, 1652056, 2466336, 2833705 and 1447 more]; AKT2 [PMID 1372019, 1374684, 1381348, 1652056, 2466336, 2833705 and 157 more]; AKT3 [PMID 1372019, 1374684, 1381348, 1652056, 2466336, 2833705 and 150 more]; APC, ARHGEF4 [PMID 1652056, 7982920, 8052307, 8744948, 9029085, 9307042 and 26 more]; ARAP3 [PMID 1652056, 7982920, 8052307, 8744948, 9029085, 9307042 and 26 more]; ARF6 [PMID 1652056, 7982920, 8052307, 8744948, 9029085, 9307042 and 40 more]; BRK1, CYFIP2, NCKAP1, WASF2 [PMID 1372019, 1374684, 1381348, 1652056, 2466336, 2833705 and 165 more]; BTK [PMID 1372019, 1374684, 1381348, 1652056, 2466336, 2833705 and 169 more]; CYTH1 [PMID 1652056, 7982920, 8052307, 8744948, 9029085, 9072969 and 27 more]; CYTH2 [PMID 1652056, 7982920, 8052307, 8744948, 9029085, 9072969 and 29 more]; CYTH3 [PMID 1652056, 7982920, 8052307, 8744948, 9029085, 9072969 and 30 more]; DOK1 [PMID 1652056, 7982920, 8052307, 8744948, 9029085, 9307042 and 27 more]; EPS8 [PMID 1652056, 7982920, 8052307, 8744948, 9029085, 9307042 and 31 more]; GAB1 [PMID 1372019, 1374684, 1381348, 1652056, 2466336, 2833705 and 153 more]; GSN, PIK3CA [PMID 1652056, 7982920, 8052307, 8744948, 9029085, 9307042 and 25 more]; HRAS [PMID 1549362, 1652056, 2116237, 2121370, 2833817, 7637787 and 57 more]; ITK [PMID 1372019, 1374684, 1381348, 1652056, 2466336, 2833705 and 153 more]; MTOR [PMID 1652056, 7982920, 8052307, 8744948, 9029085, 9307042 and 29 more]; PDPK1 [PMID 1372019, 1374684, 1381348, 1652056, 2466336, 2833705 and 153 more]; RAC1 [PMID 1372019, 1374684, 1381348, 1652056, 2466336, 2833705 and 351 more]; SGK1 [PMID 1652056, 7982920, 8052307, 8744948, 9029085, 9307042 and 27 more]; SOS1 [PMID 1372019, 1374684, 1381348, 1652056, 2466336, 2833705 and 173 more]; VAV2 [PMID 1372019, 1374684, 1381348, 1652056, 2466336, 2833705 and 162 more].
- Each of PLCB1, PLCB2, PLCB3 changes the state of ARFGAP1 [PMID 1319997, 1708307, 2558572, 3144974, 8125934, 8316840 and 21 more]; CALM1, CALM2, CALM3 [PMID 1319997, 1708307, 2558572, 3144974, 8125934, 8316840 and 23 more]; CHN2 [PMID 1319997, 1708307, 2558572, 3144974, 8125934, 8316840 and 21 more]; HRAS [PMID 1319997, 1379346, 1708307, 2558572, 3144974, 7637786 and 51 more]; KRAS [PMID 1319997, 1708307, 2558572, 3144974, 8125934, 8316840 and 23 more]; NFATC2 [PMID 1319997, 1708307, 2558572, 3144974, 8125934, 8316840 and 21 more]; NRAS [PMID 1319997, 1379346, 1708307, 2558572, 3144974, 8125934 and 31 more]; PRKCA [PMID 1319997, 1333955, 1374290, 1376928, 1599430, 1644792 and 68 more]; PRKCB [PMID 1319997, 1333955, 1374290, 1376928, 1599430, 1644792 and 60 more]; PRKCD [PMID 1319997, 1333955, 1374290, 1376928, 1599430, 1644792 and 69 more]; PRKCE [PMID 1319997, 1333955, 1374290, 1376928, 1599430, 1644792 and 60 more]; PRKCG [PMID 1319997, 1333955, 1374290, 1376928, 1599430, 1644792 and 51 more]; PRKCH [PMID 1319997, 1333955, 1374290, 1376928, 1599430, 1644792 and 48 more]; PRKCQ [PMID 1319997, 1333955, 1374290, 1376928, 1599430, 1644792 and 62 more]; PRRT2 [PMID 1319997, 1708307, 2558572, 3144974, 8125934, 8316840 and 22 more]; RASGRP1 [PMID 1319997, 1333955, 1374290, 1376928, 1599430, 1644792 and 63 more]; RASGRP2 [PMID 1319997, 1333955, 1374290, 1376928, 1599430, 1644792 and 57 more]; RRAS [PMID 1319997, 1708307, 2558572, 3144974, 8125934, 8316840 and 29 more]; TRPC3 [PMID 1319997, 1333955, 1374290, 1376928, 1599430, 1644792 and 58 more].
- PLCG1 changes the state of ARFGAP1 [PMID 1319997, 1708307, 2558572, 3144974, 8125934, 8316840 and 23 more]; CALM1, CALM2, CALM3 [PMID 1319997, 1708307, 2558572, 3144974, 8125934, 8316840 and 25 more]; CHN2 [PMID 1319997, 1708307, 2558572, 3144974, 8125934, 8316840 and 23 more]; HRAS [PMID 1319997, 1379346, 1708307, 2558572, 3144974, 7637786 and 53 more]; KRAS [PMID 1319997, 1708307, 2558572, 3144974, 8125934, 8316840 and 25 more]; NFATC2 [PMID 1319997, 1708307, 2558572, 3144974, 8125934, 8316840 and 23 more]; NRAS [PMID 1319997, 1379346, 1708307, 2558572, 3144974, 8125934 and 33 more]; PRKCA [PMID 1319997, 1333955, 1644792, 1708307, 2550068, 2558572 and 62 more]; PRKCB [PMID 1319997, 1333955, 1644792, 1708307, 2550068, 2558572 and 54 more]; PRKCD [PMID 1319997, 1333955, 1644792, 1708307, 2550068, 2558572 and 63 more]; PRKCE [PMID 1319997, 1333955, 1644792, 1708307, 2550068, 2558572 and 54 more]; PRKCG [PMID 1319997, 1333955, 1644792, 1708307, 2550068, 2558572 and 45 more]; PRKCH [PMID 1319997, 1333955, 1644792, 1708307, 2550068, 2558572 and 42 more]; PRKCQ [PMID 1319997, 1333955, 1644792, 1708307, 2550068, 2558572 and 56 more]; PRRT2 [PMID 1319997, 1708307, 2558572, 3144974, 8125934, 8316840 and 24 more]; RASGRP1 [PMID 1319997, 1333955, 1644792, 1708307, 2550068, 2558572 and 57 more]; RASGRP2 [PMID 1319997, 1333955, 1644792, 1708307, 2550068, 2558572 and 51 more]; RRAS [PMID 1319997, 1708307, 2558572, 3144974, 8125934, 8316840 and 31 more]; TRPC3 [PMID 1319997, 1333955, 1644792, 1708307, 2550068, 2558572 and 52 more].
- PLCG2 changes the state of ARFGAP1 [PMID 1319997, 1708307, 2558572, 3144974, 8125934, 8316840 and 21 more]; CALM1, CALM2, CALM3 [PMID 1319997, 1708307, 2558572, 3144974, 8125934, 8316840 and 23 more]; CHN2 [PMID 1319997, 1708307, 2558572, 3144974, 8125934, 8316840 and 21 more]; HRAS [PMID 1319997, 1379346, 1708307, 2558572, 3144974, 7637786 and 51 more]; KRAS [PMID 1319997, 1708307, 2558572, 3144974, 8125934, 8316840 and 23 more]; NFATC2 [PMID 1319997, 1708307, 2558572, 3144974, 8125934, 8316840 and 21 more]; NRAS [PMID 1319997, 1379346, 1708307, 2558572, 3144974, 8125934 and 31 more]; PRKCA [PMID 1319997, 1333955, 1334462, 1374290, 1376928, 1599430 and 71 more]; PRKCB [PMID 1319997, 1333955, 1334462, 1374290, 1376928, 1599430 and 63 more]; PRKCD [PMID 1319997, 1333955, 1334462, 1374290, 1376928, 1599430 and 72 more]; PRKCE [PMID 1319997, 1333955, 1334462, 1374290, 1376928, 1599430 and 63 more]; PRKCG [PMID 1319997, 1333955, 1374290, 1376928, 1599430, 1644792 and 51 more]; PRKCH [PMID 1319997, 1333955, 1374290, 1376928, 1599430, 1644792 and 48 more]; PRKCQ [PMID 1319997, 1333955, 1334462, 1374290, 1376928, 1599430 and 65 more]; PRRT2 [PMID 1319997, 1708307, 2558572, 3144974, 8125934, 8316840 and 22 more]; RASGRP1 [PMID 1319997, 1333955, 1334462, 1374290, 1376928, 1599430 and 66 more]; RASGRP2 [PMID 1319997, 1333955, 1334462, 1374290, 1376928, 1599430 and 60 more]; RRAS [PMID 1319997, 1708307, 2558572, 3144974, 8125934, 8316840 and 29 more]; TRPC3 [PMID 1319997, 1333955, 1334462, 1374290, 1376928, 1599430 and 61 more].
- PTK2 changes the state of RAC1 [PMID 7479768, 7627555, 7721814, 7753201, 8643598, 8810315 and 157 more].
- RAC1 changes the state of MAP2K4 [PMID 7600582, 7992057, 8910292, 9305638, 9889102, 10385525 and 10 more].
- SOS1 changes the state of ABI1, BRK1, CYFIP2, NCKAP1, WASF2 [PMID 1374684, 1381348, 1652056, 2466336, 2833705, 7543144 and 159 more]; ABI2, WASF1 [PMID 1374684, 1381348, 1652056, 2466336, 2833705, 7543144 and 151 more]; ADAP1 [PMID 1652056, 7982920, 8052307, 9029085, 9307042, 9593664 and 24 more]; AKT1 [PMID 1374684, 1381348, 1652056, 2466336, 2833705, 7543144 and 193 more]; AKT2 [PMID 1374684, 1381348, 1652056, 2466336, 2833705, 7543144 and 149 more]; AKT3 [PMID 1374684, 1381348, 1652056, 2466336, 2833705, 7543144 and 144 more]; APC, ARHGEF4 [PMID 1652056, 7982920, 8052307, 9029085, 9307042, 9593664 and 24 more]; ARAP3 [PMID 1652056, 7982920, 8052307, 9029085, 9307042, 9593664 and 24 more]; ARF6 [PMID 1652056, 7982920, 8052307, 9029085, 9307042, 9593664 and 27 more]; BTK [PMID 1374684, 1381348, 1652056, 2466336, 2833705, 7518558 and 152 more]; CYTH1 [PMID 1652056, 7982920, 8052307, 9029085, 9072969, 9307042 and 25 more]; CYTH2 [PMID 1652056, 7982920, 8052307, 9029085, 9072969, 9307042 and 27 more]; CYTH3 [PMID 1652056, 7982920, 8052307, 9029085, 9072969, 9307042 and 28 more]; DOK1 [PMID 1652056, 7982920, 8052307, 9029085, 9307042, 9593664 and 26 more]; GAB1 [PMID 1374684, 1381348, 1652056, 2466336, 2833705, 7543144 and 147 more]; GSN [PMID 1652056, 7982920, 8052307, 8744948, 9029085, 9307042 and 24 more]; HRAS [PMID 1371879, 1377053, 1379346, 1460037, 1532814, 1549362 and 261 more]; ITK [PMID 1652056, 7518558, 7982920, 8052307, 8629002, 8630736 and 29 more]; MTOR [PMID 1614535, 1652056, 7982920, 8052307, 9029085, 9307042 and 30 more]; PDPK1 [PMID 1374684, 1381348, 1652056, 2466336, 2833705, 7543144 and 146 more]; PIK3CA [PMID 1375946, 1381348, 1652056, 1718989, 7499247, 7513258 and 55 more]; RAC1 [PMID 1374684, 1381348, 1652056, 2466336, 2833705, 7479768 and 369 more]; SGK1 [PMID 1652056, 7982920, 8052307, 9029085, 9307042, 9593664 and 25 more]; VAV2 [PMID 1374684, 1381348, 1652056, 2466336, 2833705, 7543144 and 145 more].
- SRC changes the state of ABI1 [PMID 1374684, 1381348, 1652056, 2466336, 2833705, 7543144 and 163 more]; ABI2 [PMID 1374684, 1381348, 1652056, 2466336, 2833705, 7543144 and 151 more]; ADAP1 [PMID 1652056, 7982920, 8052307, 9029085, 9307042, 9593664 and 24 more]; AKT1 [PMID 1374684, 1381348, 1652056, 2466336, 2833705, 7543144 and 192 more]; AKT2 [PMID 1374684, 1381348, 1652056, 2466336, 2833705, 7543144 and 152 more]; AKT3 [PMID 1374684, 1381348, 1652056, 2466336, 2833705, 7543144 and 147 more]; APC [PMID 1652056, 7982920, 8052307, 9029085, 9307042, 9593664 and 24 more]; ARAP3 [PMID 1652056, 7982920, 8052307, 9029085, 9307042, 9593664 and 24 more]; ARF6 [PMID 1652056, 7982920, 8052307, 9029085, 9307042, 9417041 and 39 more]; ARFGAP1 [PMID 1708307, 8125934, 8316840, 8903320, 9115251, 9388229 and 14 more]; ARHGEF4 [PMID 1652056, 7982920, 8052307, 9029085, 9307042, 9593664 and 25 more]; BRK1, CYFIP2, NCKAP1, WASF2 [PMID 1374684, 1381348, 1652056, 2466336, 2833705, 7543144 and 159 more]; BTK [PMID 1374684, 1381348, 1652056, 2466336, 2833705, 7543144 and 159 more]; CALM1, CALM2, CALM3 [PMID 1708307, 8125934, 8316840, 8639568, 8903320, 9115251 and 21 more]; CHN2 [PMID 1708307, 8125934, 8316840, 8903320, 9115251, 9398617 and 15 more]; CYTH1 [PMID 1652056, 7982920, 8052307, 9029085, 9072969, 9307042 and 25 more]; CYTH2 [PMID 1652056, 7982920, 8052307, 9029085, 9072969, 9307042 and 27 more]; CYTH3 [PMID 1652056, 7982920, 8052307, 9029085, 9072969, 9307042 and 28 more]; DOK1 [PMID 1652056, 7982920, 8052307, 9029085, 9307042, 9593664 and 47 more]; EPS8 [PMID 1652056, 7982920, 8052307, 9029085, 9307042, 9593664 and 52 more]; GAB1 [PMID 1374684, 1381348, 1652056, 2466336, 2833705, 7543144 and 202 more]; GSN [PMID 1652056, 7982920, 8052307, 8744948, 9029085, 9307042 and 27 more]; HRAS [PMID 1379346, 1549362, 1604323, 1652056, 1708307, 2116237 and 169 more]; ITK [PMID 1374684, 1381348, 1652056, 2466336, 2833705, 7543144 and 147 more]; KRAS [PMID 1604323, 1708307, 7542586, 7898932, 8125934, 8223433 and 82 more]; MTOR [PMID 1652056, 7982920, 8052307, 9029085, 9307042, 9593664 and 27 more]; NFATC2 [PMID 1708307, 8125934, 8316840, 8903320, 9115251, 9398617 and 14 more]; NRAS [PMID 1379346, 1604323, 1708307, 7542586, 7898932, 8125934 and 87 more]; PDPK1 [PMID 1374684, 1381348, 1652056, 2466336, 2833705, 7543144 and 154 more]; PIK3CA [PMID 1652056, 7982920, 8052307, 9029085, 9307042, 9593664 and 35 more].
- SRC changes the state of PRKCA [PMID 1334462, 1708307, 2196173, 8125934, 8316840, 8319594 and 26 more]; PRKCB [PMID 1334462, 1708307, 2196173, 8125934, 8316840, 8319594 and 20 more]; PRKCD [PMID 1334462, 1708307, 2196173, 7499357, 7935392, 8125934 and 103 more]; PRKCE [PMID 1334462, 1708307, 2196173, 7737351, 8125934, 8316840 and 25 more]; PRKCG [PMID 1708307, 8125934, 8316840, 8319594, 8903320, 9115251 and 16 more]; PRKCH [PMID 1708307, 8125934, 8316840, 8319594, 8903320, 9115251 and 14 more]; PRKCQ [PMID 1334462, 1708307, 2196173, 3919143, 8125934, 8316840 and 27 more]; PRRT2 [PMID 1708307, 8125934, 8316840, 8903320, 9115251, 9398617 and 15 more]; RAC1 [PMID 1374684, 1381348, 1652056, 2466336, 2833705, 7479768 and 323 more]; RASGRP1 [PMID 1334462, 1708307, 2196173, 8125934, 8316840, 8903320 and 21 more]; RASGRP2 [PMID 1334462, 1708307, 2196173, 8125934, 8316840, 8903320 and 21 more]; RRAS [PMID 1708307, 7997267, 8125934, 8316840, 8903320, 9032297 and 29 more]; SGK1 [PMID 1652056, 7982920, 8052307, 9029085, 9307042, 9593664 and 25 more]; SOS1 [PMID 1374684, 1381348, 1652056, 2466336, 2833705, 7543144 and 167 more]; TRPC3 [PMID 1334462, 1708307, 2196173, 8125934, 8316840, 8903320 and 19 more]; VAV2 [PMID 1374684, 1381348, 1652056, 2466336, 2833705, 7543144 and 164 more]; WASF1 [PMID 1374684, 1381348, 1652056, 2466336, 2833705, 7543144 and 152 more].
- SYK changes the state of ARFGAP1 [PMID 1319997, 1708307, 2558572, 3144974, 8125934, 8316840 and 21 more]; CALM1, CALM2, CALM3 [PMID 1319997, 1708307, 2558572, 3144974, 8125934, 8316840 and 23 more]; CHN2 [PMID 1319997, 1708307, 2558572, 3144974, 8125934, 8316840 and 21 more]; HRAS [PMID 1319997, 1379346, 1708307, 2558572, 3144974, 7637786 and 51 more]; KRAS [PMID 1319997, 1708307, 2558572, 3144974, 8125934, 8316840 and 27 more]; NFATC2 [PMID 1319997, 1708307, 2558572, 3144974, 8125934, 8316840 and 21 more]; NRAS [PMID 1319997, 1379346, 1708307, 2558572, 3144974, 8125934 and 31 more]; PRKCA [PMID 1319997, 1374290, 1376928, 1599430, 1705565, 1708307 and 48 more]; PRKCB [PMID 1319997, 1374290, 1376928, 1599430, 1705565, 1708307 and 39 more]; PRKCD [PMID 1319997, 1374290, 1376928, 1599430, 1705565, 1708307 and 38 more]; PRKCE [PMID 1319997, 1374290, 1376928, 1599430, 1705565, 1708307 and 38 more]; PRKCG [PMID 1319997, 1374290, 1376928, 1599430, 1705565, 1708307 and 35 more]; PRKCH [PMID 1319997, 1374290, 1376928, 1599430, 1705565, 1708307 and 32 more]; PRKCQ [PMID 1319997, 1374290, 1376928, 1599430, 1705565, 1708307 and 38 more]; PRRT2 [PMID 1319997, 1708307, 2558572, 3144974, 8125934, 8316840 and 22 more]; RASGRP1 [PMID 1319997, 1374290, 1376928, 1599430, 1705565, 1708307 and 40 more]; RASGRP2 [PMID 1319997, 1374290, 1376928, 1599430, 1705565, 1708307 and 34 more]; RRAS [PMID 1319997, 1708307, 2558572, 3144974, 8125934, 8316840 and 29 more]; TRPC3 [PMID 1319997, 1374290, 1376928, 1599430, 1705565, 1708307 and 36 more].
- VAV1 changes the state of ABI1 [PMID 1372019, 1374684, 1381348, 1652056, 2466336, 2833705 and 168 more]; ABI2, WASF1 [PMID 1372019, 1374684, 1381348, 1652056, 2466336, 2833705 and 156 more]; ADAP1 [PMID 1652056, 7982920, 8052307, 9029085, 9307042, 9593664 and 24 more]; AKT1 [PMID 1372019, 1374684, 1381348, 1652056, 2466336, 2833705 and 188 more]; AKT2 [PMID 1372019, 1374684, 1381348, 1652056, 2466336, 2833705 and 154 more]; AKT3 [PMID 1372019, 1374684, 1381348, 1652056, 2466336, 2833705 and 149 more]; APC, ARHGEF4 [PMID 1652056, 7982920, 8052307, 9029085, 9307042, 9593664 and 24 more]; ARAP3 [PMID 1652056, 7982920, 8052307, 9029085, 9307042, 9593664 and 24 more]; ARF6 [PMID 1652056, 7982920, 8052307, 9029085, 9307042, 9593664 and 27 more]; ARFGAP1 [PMID 1708307, 8125934, 8316840, 8903320, 9115251, 9388229 and 14 more]; BRK1, CYFIP2, NCKAP1, WASF2 [PMID 1372019, 1374684, 1381348, 1652056, 2466336, 2833705 and 164 more]; BTK [PMID 1372019, 1374684, 1381348, 1652056, 2466336, 2833705 and 161 more]; CALM1, CALM2, CALM3 [PMID 1708307, 8125934, 8316840, 8903320, 9115251, 9398617 and 16 more]; CHN2 [PMID 1708307, 8125934, 8316840, 8903320, 9115251, 9398617 and 14 more]; CYTH1 [PMID 1652056, 7982920, 8052307, 9029085, 9072969, 9307042 and 25 more]; CYTH2 [PMID 1652056, 7982920, 8052307, 9029085, 9072969, 9307042 and 27 more]; CYTH3 [PMID 1652056, 7982920, 8052307, 9029085, 9072969, 9307042 and 28 more]; DOK1 [PMID 1652056, 7982920, 8052307, 9029085, 9307042, 9593664 and 25 more]; EPS8 [PMID 1652056, 7982920, 8052307, 9029085, 9307042, 9593664 and 29 more]; GAB1 [PMID 1372019, 1374684, 1381348, 1652056, 2466336, 2833705 and 152 more]; GSN [PMID 1652056, 7982920, 8052307, 8744948, 9029085, 9307042 and 24 more]; HRAS [PMID 1371879, 1377053, 1379346, 1549362, 1569084, 1652056 and 202 more]; ITK [PMID 1652056, 7518558, 7982920, 8052307, 8629002, 8630736 and 29 more]; KRAS [PMID 1371879, 1377053, 1569084, 1708307, 1721591, 1898771 and 117 more]; MTOR [PMID 1652056, 7982920, 8052307, 9029085, 9307042, 9593664 and 27 more]; NFATC2 [PMID 1708307, 8125934, 8316840, 8903320, 9115251, 9398617 and 14 more]; NRAS [PMID 1371879, 1377053, 1379346, 1569084, 1708307, 1721591 and 125 more]; PDPK1 [PMID 1372019, 1374684, 1381348, 1652056, 2466336, 2833705 and 151 more]; PIK3CA [PMID 1375946, 1381348, 1652056, 1718989, 7499247, 7513258 and 55 more]; PRKCA [PMID 1374290, 1376928, 1599430, 1705565, 1708307, 2011584 and 47 more].
- VAV1 changes the state of PRKCB [PMID 1374290, 1376928, 1599430, 1705565, 1708307, 2011584 and 38 more]; PRKCD [PMID 1374290, 1376928, 1599430, 1705565, 1708307, 2011584 and 47 more]; PRKCE [PMID 1374290, 1376928, 1599430, 1705565, 1708307, 2011584 and 38 more]; PRKCG [PMID 1374290, 1376928, 1599430, 1705565, 1708307, 2011584 and 28 more]; PRKCH [PMID 1374290, 1376928, 1599430, 1705565, 1708307, 2011584 and 25 more]; PRKCQ [PMID 1374290, 1376928, 1599430, 1705565, 1708307, 2011584 and 40 more]; PRRT2 [PMID 1708307, 8125934, 8316840, 8903320, 9115251, 9398617 and 15 more]; RAC1 [PMID 1372019, 1374684, 1381348, 1652056, 2466336, 2833705 and 385 more]; RASGRP1 [PMID 1374290, 1376928, 1599430, 1705565, 1708307, 2011584 and 41 more]; RASGRP2 [PMID 1374290, 1376928, 1599430, 1705565, 1708307, 2011584 and 35 more]; RRAS [PMID 1708307, 8125934, 8316840, 8903320, 9115251, 9228027 and 22 more]; SGK1 [PMID 1652056, 7982920, 8052307, 9029085, 9307042, 9593664 and 25 more]; SOS1 [PMID 1372019, 1374684, 1381348, 1652056, 2466336, 2833705 and 158 more]; TRPC3 [PMID 1374290, 1376928, 1599430, 1705565, 1708307, 2011584 and 36 more]; VAV2 [PMID 1372019, 1374684, 1381348, 1652056, 2466336, 2833705 and 152 more].
- VAV2 changes the state of RAC1 [PMID 7479768, 7627555, 7721814, 7753201, 7980444, 8276860 and 234 more].
- YES1 changes the state of ARFGAP1 [PMID 1708307, 8125934, 8316840, 8903320, 9115251, 9388229 and 14 more]; CALM1, CALM2, CALM3 [PMID 1708307, 8125934, 8316840, 8903320, 9115251, 9398617 and 16 more]; CHN2 [PMID 1708307, 8125934, 8316840, 8903320, 9115251, 9398617 and 14 more]; HRAS [PMID 1379346, 1708307, 7637786, 7684828, 7828890, 8125934 and 44 more]; KRAS [PMID 1708307, 8125934, 8316840, 8903320, 9115251, 9398617 and 18 more]; NFATC2 [PMID 1708307, 8125934, 8316840, 8903320, 9115251, 9398617 and 14 more]; NRAS [PMID 1379346, 1708307, 8125934, 8316840, 8903320, 9115251 and 24 more]; PRKCA [PMID 1334462, 1708307, 2196173, 8125934, 8316840, 8319594 and 26 more]; PRKCB [PMID 1334462, 1708307, 2196173, 8125934, 8316840, 8319594 and 20 more]; PRKCD [PMID 1334462, 1708307, 2196173, 7499357, 7935392, 8125934 and 35 more]; PRKCE [PMID 1334462, 1708307, 2196173, 7737351, 8125934, 8316840 and 25 more]; PRKCG [PMID 1708307, 8125934, 8316840, 8319594, 8903320, 9115251 and 16 more]; PRKCH [PMID 1708307, 8125934, 8316840, 8319594, 8903320, 9115251 and 14 more]; PRKCQ [PMID 1334462, 1708307, 2196173, 3919143, 8125934, 8316840 and 27 more]; PRRT2 [PMID 1708307, 8125934, 8316840, 8903320, 9115251, 9398617 and 15 more]; RAC1 [PMID 1374684, 1381348, 2466336, 2833705, 7543144, 7624799 and 180 more]; RASGRP1 [PMID 1334462, 1708307, 2196173, 8125934, 8316840, 8903320 and 21 more]; RASGRP2 [PMID 1334462, 1708307, 2196173, 8125934, 8316840, 8903320 and 21 more]; RRAS [PMID 1708307, 7997267, 8125934, 8316840, 8903320, 9032297 and 26 more]; TRPC3 [PMID 1334462, 1708307, 2196173, 8125934, 8316840, 8903320 and 19 more].
- ZAP70 changes the state of ARFGAP1 [PMID 1708307, 8125934, 8316840, 8903320, 9115251, 9388229 and 14 more]; CALM1, CALM2, CALM3 [PMID 1708307, 1883394, 8125934, 8316840, 8903320, 9115251 and 31 more]; CHN2 [PMID 1708307, 8125934, 8316840, 8903320, 9115251, 9398617 and 14 more]; HRAS [PMID 1379346, 1708307, 7637786, 7684828, 7828890, 8125934 and 44 more]; KRAS [PMID 1708307, 8125934, 8316840, 8903320, 9115251, 9398617 and 16 more]; NFATC2 [PMID 1708307, 1883394, 8125934, 8316840, 8903320, 9115251 and 32 more]; NRAS [PMID 1379346, 1708307, 8125934, 8316840, 8903320, 9115251 and 24 more]; PRKCA [PMID 1708307, 1883394, 8125934, 8316840, 8319594, 8486706 and 37 more]; PRKCB [PMID 1708307, 1883394, 8125934, 8316840, 8319594, 8903320 and 33 more]; PRKCD [PMID 1708307, 1883394, 7935392, 8125934, 8316840, 8319594 and 37 more]; PRKCE [PMID 1708307, 7737351, 8125934, 8316840, 8319594, 8486706 and 20 more]; PRKCG [PMID 1708307, 1883394, 8125934, 8316840, 8319594, 8903320 and 31 more]; PRKCH [PMID 1708307, 8125934, 8316840, 8319594, 8903320, 9115251 and 14 more]; PRKCQ [PMID 1708307, 3919143, 8125934, 8316840, 8319594, 8903320 and 20 more]; PRRT2 [PMID 1708307, 1883394, 8125934, 8316840, 8903320, 9115251 and 30 more]; RASGRP1 [PMID 1708307, 8125934, 8316840, 8903320, 9115251, 9398617 and 15 more]; RASGRP2 [PMID 1708307, 1883394, 8125934, 8316840, 8903320, 9115251 and 30 more]; RRAS [PMID 1708307, 8125934, 8316840, 8903320, 9115251, 9228027 and 22 more]; TRPC3 [PMID 1708307, 8125934, 8316840, 8903320, 9115251, 9398617 and 14 more].
- AKT1 controls phosphorylation of BAD [PMID 9346240, 9381178, 9580112, 9636168, 9651683, 10082559 and 118 more].
- FYN controls phosphorylation of KIRREL1, NPHS1 [PMID 10504499, 12668668, 12846735, 15579503, 16543952, 18212058].
- Each of KIRREL1, NPHS1, NPHS2 controls phosphorylation of FYN [PMID 12668668, 15200416, 16543952, 17923684, 18469807].
- MAPK10 controls phosphorylation of JUN [PMID 7600582, 7992057, 9184210, 9305638, 9315636, 9407028 and 28 more].
- MAPK8 controls phosphorylation of JUN [PMID 1496019, 1922387, 7600582, 7652575, 7737130, 7744008 and 188 more].
- MAPK9 controls phosphorylation of JUN [PMID 1496019, 1922387, 7486667, 7600582, 7737130, 7744008 and 178 more].
- PDPK1 controls phosphorylation of AKT1 [PMID 7637810, 8524413, 8617294, 8978681, 9065430, 9094314 and 1399 more].
- RAC1 controls phosphorylation of MAP2K4 [PMID 7600582, 7992057, 8910292, 9305638, 9889102, 10385525 and 8 more].
- PDPK1 controls transport of AKT1 [PMID 8524413, 8617294, 8978681, 9065430, 9094314, 9108028 and 28 more].
- Each of BLK, CBL, FGR, FYN, GRAP2, HCK, ITK, KIRREL1, LAT, LCK, LCP2, NPHS1, NPHS2, PDGFB, PDGFRB, SRC, VAV1, YES1, ZAP70 controls production of 1D-myo-inositol 1,4,5-trisphosphate [PMID 1708307, 8125934, 8316840, 8903320, 9115251, 9398617 and 13 more].
- Each of BLNK, BTK, LYN, SYK controls production of 1D-myo-inositol 1,4,5-trisphosphate [PMID 1319997, 1708307, 2558572, 3144974, 8125934, 8316840 and 20 more].
- Each of PLCB1, PLCB2, PLCB3 controls production of 1D-myo-inositol 1,4,5-trisphosphate [PMID 1319997, 1328213, 1708307, 2558572, 3144974, 7683662 and 35 more].
- PLCG1 controls production of 1D-myo-inositol 1,4,5-trisphosphate [PMID 1319997, 1708307, 2558572, 3144974, 7486687, 8050374 and 34 more].
- PLCG2 controls production of 1D-myo-inositol 1,4,5-trisphosphate [PMID 1319997, 1708307, 2558572, 3144974, 8125934, 8316840 and 28 more].
- Found in complexes with one another: KIRREL1, NCK1, NPHS1, NPHS2, WASL.
- Found in complexes with one another: F2RL2, KIRREL1, NPHS1, PARD6A, PRKCI [PMID 11260256, 14681455, 15048131, 18005931, 27624926].
- Found in complexes with one another: KIRREL1, NCK2, NPHS1, NPHS2, WASL.
- Found in complexes with one another: F2RL2, KIRREL1, NPHS1, PARD6A, PRKCZ [PMID 14681455, 18005931].
- Found in complexes with one another: CD2AP, KIRREL1, NPHS1, NPHS2.
- Found in complexes with one another: GRB2, KIRREL1, NPHS1, NPHS2.
- Found in complexes with one another: KIRREL1, NPHS1, NPHS2, PLCG1.
- Found in complexes with one another: ARRB2, KIRREL1, NPHS1.
- Found in complexes with one another: KIRREL1, NPHS1, TJP1.
- Found in complexes with one another: PIK3CA, PIK3R1 [PMID 10372961, 10508235, 11114738, 13678960, 14681455, 15689573 and 7 more].
- Found in complexes with one another: PIK3CB, PIK3R1 [PMID 10372961, 10508235, 11114738, 13678960, 14681455, 15689573 and 7 more].


Pathway: Nephrin/Neph1 signaling in the kidney podocyte